myo5b (ZFIN:ZDB-GENE-031219-7)
Organism: Danio rerio
Type: Gene Ontology causal activity model

Annotated activities:
- myo5b acts causally upstream of or within cardiac chamber ballooning [mutant phenotype: PMID 30801852]
- myo5b acts causally upstream of or within digestive tract morphogenesis [mutant phenotype: PMID 27497746]
- myo5b acts causally upstream of or within endocytic recycling [mutant phenotype: PMID 30801852]
- myo5b acts causally upstream of or within skin development [mutant phenotype: PMID 9007245]
- myo5b acts causally upstream of or within cardiac muscle tissue growth involved in heart morphogenesis [mutant phenotype: PMID 30801852]
- myo5b acts causally upstream of or within axon development [mutant phenotype: PMID 23770993]
- myo5b acts causally upstream of or within regulation of cell size [mutant phenotype: PMID 25233349]
- myo5b acts causally upstream of or within intestinal lipid absorption [mutant phenotype: PMID 27497746]